CellML model, repository biosimulations/biosimulations-physiome: Modeling the mammalian circadian clock: sensitivity analysis and multiplicity of oscillatory mechanisms

Publication: PMID 15363675

This CellML model runs in OpenCell to recreate the published results (figure 2C from the published paper). The model needs to be run for 160 hours with a step size of 0.1 hours, and MP, MB and MC are plotted. The model is a 1.1 modification of the orignal 1.0 model; it uses imports that are reusable in defining equations in the model. Ignore the first couple of oscillations as the model needs to stabilise. Also please note that in the version of the model presented here, parameter set 4 from the original paper has been used. The units have been checked and they are consistent.This file is known to run in OpenCell only.
ABSTRACT: We extend the study of a computational model recently proposed for the mammalian circadian clock (Proc. Natl Acad. Sci. USA 100 (2003) 7051). The model, based on the intertwined positive and negative regulatory loops involving the Per, Cry, Bmal1, and Clock genes, can give rise to sustained circadian oscillations in conditions of continuous darkness. These limit cycle oscillations correspond to circadian rhythms autonomously generated by suprachiasmatic nuclei and by some peripheral tissues. By using different sets of parameter values producing circadian oscillations, we compare the effect of the various parameters and show that both the occurrence and the period of the oscillations are generally most sensitive to parameters related to synthesis or degradation of Bmal1 mRNA and BMAL1 protein. The mechanism of circadian oscillations relies on the formation of an inactive complex between PER and CRY and the activators CLOCK and BMAL1 that enhance Per and Cry expression. Bifurcation diagrams and computer simulations nevertheless indicate the possible existence of a second source of oscillatory behavior. Thus, sustained oscillations might arise from the sole negative autoregulation of Bmal1 expression. This second oscillatory mechanism may not be functional in physiological conditions, and its period need not necessarily be circadian. When incorporating the light-induced expression of the Per gene, the model accounts for entrainment of the oscillations by light-dark (LD) cycles. Long-term suppression of circadian oscillations by a single light pulse can occur in the model when a stable steady state coexists with a stable limit cycle. The phase of the oscillations upon entrainment in LD critically depends on the parameters that govern the level of CRY protein. Small changes in the parameters governing CRY levels can shift the peak in Per mRNA from the L to the D phase, or can prevent entrainment. The results are discussed in relation to physiological disorders of the sleep-wake cycle linked to perturbations of the human circadian clock, such as the familial advanced sleep phase syndrome or the non-24h sleep-wake syndrome.
The original paper reference is cited below:
Modeling the mammalian circadian clock: sensitivity analysis and multiplicity of oscillatory mechanisms, Jean-Christophe Leloup and Albert Goldbeter, 2004, Journal of Theoretical Biology, 230, 541-562. PubMed ID: 15363675

Component MP
  values: vmP = 1.1 flux, kdmp = 0.01 first order rate constant, KAP = 0.7 nanomolar, KmP = 0.3 nanomolar, MP_init = 0.5 nanomolar
  vsP = vstot
Component MC
  values: vmC = 1 flux, kdmc = 0.01 first order rate constant, KAC = 1 nanomolar, KmC = 0.4 nanomolar, MC_init = 0.3 nanomolar
  vsC = 0.8 * vstot
Component MB
  values: vmB = 0.2 flux, kdmb = 0.01 first order rate constant, KIB = 0.8 nanomolar, MB_init = 3.1 nanomolar, KmB = 0.4 nanomolar
  vsB = 0.7 * vstot
Component PC
  values: PC_init = 0.1 nanomolar
Component CC
  values: CC_init = 0.1 nanomolar
Component PCP
  values: PCP_init = 0.1 nanomolar
Component CCP
  values: CCP_init = 0.1 nanomolar
Component PCC
  values: PCC = PCC_init nanomolar, PCC_init = 0.1 nanomolar
  d(PCC)/dtime = V2PC * PCCP / (Kdp + PCCP) + k3 * PC * CC + k2 * PCN - (V1PC * PCC / (Kp + PCC) + k4 * PCC + k1 * PCC + kdn * PCC)
Component PCN
  values: PCN_init = 0.1 nanomolar
Component PCCP
  values: PCCP_init = 0.1 nanomolar
Component PCNP
  values: PCNP_init = 0.1 nanomolar
Component BC
  values: BC = BC_init nanomolar, BC_init = 0.1 nanomolar
  d(BC)/dtime = V2B * BCP / (Kdp + BCP) + k6 * BN + ksB * MB - (V1B * BC / (Kp + BC) + k5 * BC + kdn * BC)
Component BCP
  values: BCP_init = 0.1 nanomolar
Component BN
  values: BN_init = 0.1 nanomolar
Component BNP
  values: BNP_init = 0.1 nanomolar
Component IN
  values: IN = IN_init nanomolar, IN_init = 0.1 nanomolar
  d(IN)/dtime = k7 * BN * PCN - (k8 * IN + vdIN * IN / (Kd + IN) + kdn * IN)
Component model_parameters
  values: k1 = 0.8 first order rate constant, k2 = 0.2 first order rate constant, k3 = 0.8 second order rate constant, k4 = 0.2 first order rate constant, k5 = 0.4 first order rate constant, k6 = 0.2 first order rate constant, k7 = 0.5 second order rate constant, k8 = 0.1 first order rate constant, kdnc = 0.01 first order rate constant, kdn = 0.01 first order rate constant, kstot = 1 first order rate constant, m = 4, n = 4, vstot = 1 flux, Kd = 0.3 nanomolar, Kdp = 0.3 nanomolar, Kp = 0.1 nanomolar, Vphos = 0.6 flux, V1B = 1 flux, V1C = 0.6 flux, V2B = 0.1 flux, V2C = 0.1 flux, V2P = 0.3 flux, V2PC = 0.1 flux, V3B = 1 flux, V4B = 0.2 flux, V4PC = 0.1 flux, vdBC = 1 flux, vdBN = 0.5 flux, vdCC = 0.7 flux, vdIN = 0.8 flux, vdPC = 0.7 flux, vdPCC = 1 flux, vdPCN = 1 flux
  ksB = kstot
  ksC = kstot
  ksP = 0.5 * kstot
  V1P = Vphos
  V1PC = Vphos
  V3PC = Vphos